Type: synthetic organic

Targets:
- GPR35 [GPR35] (antagonist; pIC50 5.0; human; PMID 23888932)
- GPR35 [GPR35] (antagonist; pKi 7.4; human; PMID 23888932)
- GPR35 [GPR35] (antagonist; pKi 7.9; human; PMID 20826425)
- GPR35 [GPR35] (antagonist; pIC50 6.7; human; PMID 23888932)

Ligand: CID2745687